GPI15, Gpi15p (Saccharomyces cerevisiae S288c)

Lipid-related gene in the LIPID MAPS Proteome Database (LMP007095). Gene ID 855690. UniProt P53961.

Synonyms: -
EC Number: 2.4.1.198
Catalytic Activity: UDP-N-acetyl-D-glucosamine + 1-phosphatidyl- 1D-myo-inositol = UDP + 6-(N-acetyl-alpha-D-glucosaminyl)-1- phosphatidyl-1D-myo-inositol.
Function: Part of the complex catalyzing the transfer of N- acetylglucosamine from UDP-N-acetylglucosamine to phosphatidylinositol, the first step of GPI biosynthesis
Function: Part of the complex catalyzing the transfer of N- acetylglucosamine from UDP-N-acetylglucosamine to phosphatidylinositol, the first step of GPI biosynthesis. {ECO:0000269 PubMed:11746600}.
Pathway: Glycolipid biosynthesis; glycosylphosphatidylinositol- anchor biosynthesis.
Similarity: Belongs to the PIGH family
Similarity: Belongs to the PIGH family. {ECO:0000305}.
Subcellular Location: Membrane {ECO:0000305}; Multi-pass membrane protein {ECO:0000305}.
Subcellular Location: Membrane ; Multi-pass membrane protein .
Subunit: Component of a complex with GPI1, GPI2, GPI3, GPI15 and ERI1
Subunit: Component of a complex with GPI1, GPI2, GPI3, GPI15 and ERI1. {ECO:0000305}.
KEGG pathways: Glycosylphosphatidylinositol(GPI)-anchor biosynthesis; Metabolic pathways
GO function: phosphatidylinositol N-acetylglucosaminyltransferase activity (IEA)
GO process: GPI anchor biosynthetic process (IMP)
GO component: glycosylphosphatidylinositol-N-acetylglucosaminyltransferase (GPI-GnT) complex (ISA); integral component of membrane (ISM)
Domains: GPI-GlcNAc transferase complex, PIG-H component, conserved domain